Peptidoglycan biosynthesis in Acinetobacter baumannii AB5075
Subsystem of Curated model of A. baumannii AB5075 (BioModels MODEL2406250009), a genome-scale metabolic model of Acinetobacter baumannii AB5075. It holds 6 reactions and 6 genes.
The model assigns no subsystems; reactions are grouped by the KEGG pathway of their KEGG reaction, so a group may be only a fragment of its pathway.

1. D-alanine-D-alanine ligase (reversible) (ALAALAr), EC 6.3.2.4
   2 D-Alanine + ATP <-> ADP + D-Alanyl-D-alanine + H+ + Phosphate  (cytosol)
   Genes: ABUW_0148

2. UDP-N-acetylglucosamine 1-carboxyvinyltransferase (UAGCVT), EC 2.5.1.7
   Phosphoenolpyruvate + UDP-N-acetyl-D-glucosamine -> Phosphate + UDP-N-acetyl-3-O-(1-carboxyvinyl)-D-glucosamine  (cytosol)
   Genes: ABUW_3250

3. UDP-N-acetylenolpyruvoylglucosamine reductase (UAPGR), EC 1.3.1.98
   H+ + NADPH + UDP-N-acetyl-3-O-(1-carboxyvinyl)-D-glucosamine -> NADP+ + UDP-N-acetylmuramate  (cytosol)
   Genes: ABUW_1687

4. UDP-N-acetylmuramoyl-L-alanine synthetase (UAMAS), EC 6.3.2.8
   L-Alanine + ATP + UDP-N-acetylmuramate -> ADP + H+ + Phosphate + UDP-N-acetylmuramoyl-L-alanine  (cytosol)
   Genes: ABUW_0147

5. UDP-N-acetylmuramoyl-L-alanyl-D-glutamate synthetase (UAMAGS), EC 6.3.2.9
   ATP + D-Glutamate + UDP-N-acetylmuramoyl-L-alanine -> ADP + H+ + Phosphate + UDP-N-acetylmuramoyl-L-alanyl-D-glutamate  (cytosol)
   Genes: ABUW_3630

6. UDP-N-acetylglucosamine-N-acetylmuramyl-(pentapeptide)pyrophosphoryl-undecaprenol N-acetylglucosamine transferase (UAGPT3), EC 2.4.1.227
   UDP-N-acetyl-D-glucosamine + Undecaprenyl-diphospho-N-acetylmuramoyl-L-alanyl-D-glutamyl-meso-2,6-diaminopimeloyl-D-alanyl-D-alanine -> H+ + Undecaprenyl-diphospho-N-acetylmuramoyl-(N-acetylglucosamine)-L-ala-D-glu-meso-2,6-diaminopimeloyl-D-ala-D-ala + UDP  (cytosol)
   Genes: ABUW_0146